nf-kb signaling pathway

Organism: Homo sapiens
Source: BioCarta (as imported by the Pathway Interaction Database) nfkbpathway

Outcomes:
- protein ubiquitination: positive regulators: IKK2/IKK3/IKK1 {active}
- protein ubiquitination: positive regulators: IKK-alpha (CHUK) {active}

Steps (the source gives no order; links and order are inferred where one step's product is used by another):

Step 1: Transport
Equation: NF-kappa-B {form 2} [cytoplasm] → NF-kappa-B {form 2} [nucleus]
Where:
  NF-kappa-B {form 2} = complex of p50, RELA
Next: step 2

Step 2: Gene expression
Product: I-kappa-B-alpha (NFKBIA)
Positive regulators: NF-kappa-B {form 2} [nucleus]
Next: step 3

Step 3
Equation: I-kappa-B-alpha (NFKBIA) → I-kappa-B-alpha (NFKBIA) {active}
Next: step 4

Step 4: Complex assembly
Equation: p105/RELA/ubiquitin + I-kappa-B-alpha (NFKBIA) {active} → p50/RELA/I-kappa-B-alpha
Where:
  p105/RELA/ubiquitin = complex of p105 (NFKB1), RELA, ubiquitin
  p50/RELA/I-kappa-B-alpha = complex of RELA, p50, I-kappa-B-alpha (NFKBIA) {active}

Step 5: Complex assembly
Equation: IL-1 (IL1A) [extracellular region] + IL-1R/MYD88/IRAK/TRAF6 → IL-1/IL-1R/MYD88/IRAK/TRAF6
Where:
  IL-1R/MYD88/IRAK/TRAF6 = complex of IRAK (IRAK1), IL-1R (IL1R1), TRAF6, MYD88
  IL-1/IL-1R/MYD88/IRAK/TRAF6 = complex of IRAK (IRAK1), IL-1R (IL1R1), TRAF6, MYD88, IL-1 (IL1A)
Next: step 8, step 6

Step 6
Equation: TAB1/TAK1 → TAB1/TAK1 {active}
Enzyme or catalyst: IL-1/IL-1R/MYD88/IRAK/TRAF6
Where:
  TAB1/TAK1 = complex of TAK1 (MAP3K7), TAB1
  TAB1/TAK1 {active} = complex of TAK1 (MAP3K7), TAB1
Next: step 7

Step 7
Equation: IKK-alpha/MEKK1/NIK → IKK-alpha/MEKK1/NIK {active}
Enzyme or catalyst: TAB1/TAK1 {active}
Where:
  IKK-alpha/MEKK1/NIK = complex of NIK (MAP4K4), MEKK1 (MAP3K1), IKK-alpha (CHUK)
  IKK-alpha/MEKK1/NIK {active} = complex of NIK (MAP4K4), MEKK1 (MAP3K1), IKK-alpha (CHUK)

Step 8
Equation: IKK-alpha/MEKK1/NIK → IKK-alpha/MEKK1/NIK {active}
Enzyme or catalyst: IL-1/IL-1R/MYD88/IRAK/TRAF6

Step 9: Complex assembly
Equation: TNF-alpha [extracellular region] + TNF R/FADD/TRADD/RIP/TRAF6 → TNF/TNF R/FADD/TRADD/RIP/TRAF6
Where:
  TNF R/FADD/TRADD/RIP/TRAF6 = complex of TNF R, TRAF6, TRADD, FADD, RIP (RIPK1)
  TNF R = any of TNF receptor superfamily member 1A (TNFRSF1A)
  TNF/TNF R/FADD/TRADD/RIP/TRAF6 = complex of TNF R, TRAF6, TRADD, FADD, TNF-alpha, RIP (RIPK1)
Next: step 10

Step 10
Equation: IKK-alpha/MEKK1/NIK → IKK-alpha/MEKK1/NIK {active}
Enzyme or catalyst: TNF/TNF R/FADD/TRADD/RIP/TRAF6

Step 11
Equation: TLR4/TLR4/MYD88/IRAK/TRAF6 + lipopolysaccharide [extracellular region] → LPS/TLR4/TLR4/MYD88/IRAK/TRAF6
Where:
  TLR4/TLR4/MYD88/IRAK/TRAF6 = complex of IRAK (IRAK1), TRAF6, MYD88, 2 TLR4
  LPS/TLR4/TLR4/MYD88/IRAK/TRAF6 = complex of IRAK (IRAK1), TRAF6, MYD88, 2 TLR4, lipopolysaccharide
Next: step 12

Step 12
Equation: IKK-alpha/MEKK1/NIK → IKK-alpha/MEKK1/NIK {active}
Enzyme or catalyst: LPS/TLR4/TLR4/MYD88/IRAK/TRAF6

Step 13
Equation: IKK2/IKK3/IKK1 → IKK2/IKK3/IKK1 {active}
Enzyme or catalyst: IKK-alpha/MEKK1/NIK {active}
Where:
  IKK2/IKK3/IKK1 = complex of IKK-beta (IKBKB), IKK-alpha (CHUK), IKK3 (IKBKG)
  IKK2/IKK3/IKK1 {active} = complex of IKK-beta (IKBKB), IKK-alpha (CHUK), IKK3 (IKBKG)
Next: step 14, protein ubiquitination

Step 14
Equation: NF-kappa-B {form 1} → NF-kappa-B {active, form 2}
Enzyme or catalyst: IKK2/IKK3/IKK1 {active}
Where:
  NF-kappa-B {form 1} = complex of p105 (NFKB1), RELA
  NF-kappa-B {active, form 2} = complex of p105 (NFKB1), RELA

Genes (21): CHUK, FADD, IKBKB, IKBKG, IL1A, IL1R1, IRAK1, MAP3K1, MAP3K7, MAP4K4, MYD88, NFKB1, NFKBIA, RELA, RIPK1, TAB1, TLR4, TNF, TNFRSF1A, TRADD, TRAF6